A drug

Properties:
- Formula: C55H75N17O12. (C2H4O2)x. yH2O

Efficacy:
- Gonadotropin-releasing hormone receptor agonist

Targets:
- GNRHR

Pathways of the targets:
- Neuroactive ligand-receptor interaction (hsa04080)
- GnRH signaling pathway (hsa04912)

Class:
- Hormonal agent
- DG01494  Gonadotropin-releasing hormone receptor agonist

The drug described above: Gonadorelin acetate (USP)
KEGG drug D04361
Also called: Luteinizing (TN)

Classification:
- Anatomical Therapeutic Chemical (ATC) classification > H SYSTEMIC HORMONAL PREPARATIONS, EXCL. SEX HORMONES AND INSULINS > H01 PITUITARY AND HYPOTHALAMIC HORMONES AND ANALOGUES > H01C HYPOTHALAMIC HORMONES > H01CA Gonadotropin-releasing hormones > H01CA01 Gonadorelin
- Anatomical Therapeutic Chemical (ATC) classification > V VARIOUS > V04 DIAGNOSTIC AGENTS > V04C OTHER DIAGNOSTIC AGENTS > V04CM Tests for fertility disturbances > V04CM01 Gonadorelin
- Drug groups > Hormonal agent > DG01494  Gonadotropin-releasing hormone receptor agonist > DG00499  Gonadorelin
- Target-based classification of drugs > G Protein-coupled receptors > Rhodopsin family > Gonadotropin-releasing hormone > GNRHR

Comment:
- ATC code: H01CA01 V04CM01
- Chemical structure group: DG00499
- Product (DG00499): D03267<JP>

Cross-references:
- CAS: 52699-48-6
- PubChem: 47206266
- LigandBox: D04361
- NIKKAJI: J2.200.262G
